ARF1
Type: protein
Organism: Homo sapiens
Identifier: P84077
Protein name: ADP-ribosylation factor 1

Curated causal relations that act on it:
ARFGAP1 (ADP-ribosylation factor GTPase-activating protein 1) up-regulates the activity of ARF1 as a GTPase-activating protein.
  Evidence (PMID 10102276; in vitro): The ARFGAP molecule binds to switch 2 and helix α3 to orient ARF1 residues for catalysis, but it supplies neither arginine nor other amino acid side chains to the GTPase active site.

ASAP2 (Arf-GAP with SH3 domain, ANK repeat and PH domain-containing protein 2) up-regulates the activity of ARF1 as a GTPase-activating protein.
  Evidence (PMID 10022920; in vitro): Pap is a multidomain protein composed of an N-terminal alpha-helical region with a coiled-coil motif, followed by a pleckstrin homology domain, an Arf-GAP domain, an ankyrin homology region, a proline-rich region, and a C-terminal SH3 domain. In addition, in vitro recombinant Pap exhibits strong GTPase-activating protein (GAP) activity towards the small GTPases Arf1 and Arf5 and weak activity towards Arf6. Pap protein exhibits Arf GAP activity in vitro.

ARFGEF1 (Brefeldin A-inhibited guanine nucleotide-exchange protein 1) up-regulates the activity of ARF1 as a guanine nucleotide exchange factor.
  Evidence (PMID 14973189; Homo sapiens, Hep-G2 cell): Brefeldin A-inhibited guanine nucleotide-exchange protein 1 (BIG1) is an approximately 200-kDa brefeldin A-inhibited guanine nucleotide-exchange protein that preferentially activates ADP-ribosylation factor 1 (ARF1) and ARF3.

GBF1 (Golgi-specific brefeldin A-resistance guanine nucleotide exchange factor 1) up-regulates the activity of ARF1 as a guanine nucleotide exchange factor.
  Evidence (PMID 15616190; Chlorocebus aethiops, COS-7 cell): GBF1 Stimulates Production of Arf-GTP In Vivo